Left side:
- (3R)-3-[(carboxymethyl)amino]butanoate [(3R)-3-[(carboxylmethyl)amino]butanoic acid zwitterion(1−)]: CHEBI:193081; formula C6H10NO4, charge -1; SMILES C[C@H](CC(=O)[O-])[NH2+]CC(=O)[O-]
- 2-oxoglutarate [2-oxoglutarate(2−)]: CHEBI:16810; formula C5H4O5, charge -2; SMILES O=C([O-])CCC(=O)C(=O)[O-]
- O2 [dioxygen]: CHEBI:15379; formula O2, charge 0; SMILES O=O
Right side:
- (3R)-3-{[carboxy(hydroxy)methyl]amino}butanoate [(3R)-3-{[carboxy(hydroxy)methyl]amino}butanoic acid zwitterion(1−)]: CHEBI:193083; formula C6H10NO5, charge -1; SMILES C[C@H](CC(=O)[O-])[NH2+]C(O)C(=O)[O-]
- succinate [succinate(2−)]: CHEBI:30031; formula C4H4O4, charge -2; SMILES O=C([O-])CCC(=O)[O-]
- CO2 [carbon dioxide]: CHEBI:16526; formula CO2, charge 0; SMILES O=C=O
Reaction SMILES (left to right): C[C@H](CC(=O)[O-])[NH2+]CC(=O)[O-].O=C([O-])CCC(=O)C(=O)[O-].O=O>>C[C@H](CC(=O)[O-])[NH2+]C(O)C(=O)[O-].O=C([O-])CCC(=O)[O-].O=C=O
Status: approved, chemically balanced.

Enzymes curated in Swiss-Prot (1 proteins, 1 organisms):
- Streptomyces coeruleorubidus: ScoE, (3R)-3-[(carboxymethyl)amino]fatty acid oxygenase/decarboxylase (A0A3B6UEU3; physiological direction left-to-right; curator inference; PMID:32074393, PMID:33361191)

Literature: PMID:29906336, PMID:28634299, PMID:33361191

These participants make up RHEA:74947: (3R)-3-[(carboxymethyl)amino]butanoate + 2-oxoglutarate + O2 = (3R)-3-{[carboxy(hydroxy)methyl]amino}butanoate + succinate + CO2
Cross-references: MetaCyc RXN-22658
Comment: RHEA:74947 part of RHEA:74935
Specific form of: a (3R)-3-[(carboxymethyl)amino]fatty acid + 2-oxoglutarate + O2 = a (3R)-3-{[carboxy(hydroxy)methyl]amino}fatty acid + succinate + CO2 (RHEA:74939)
